TICAM1-TICAM2-TLR4 complex

Organism: Homo sapiens

Subunits
TIR domain-containing adapter molecule 1 (TICAM1, UniProt Q8IUC6). Involved in innate immunity against invading pathogens. Adapter used by TLR3 and TLR4 (through TICAM2) to mediate NF-kappa-B and interferon-regulatory factor (IRF) activation, and to induce apoptosis. Ligand binding to these receptors results in TRIF recruitment through its TIR domain. Distinct protein-interaction motifs allow recruitment of the effector proteins TBK1, TRAF6 and RIPK1, which in turn, lead to the activation of transcription factors IRF3 and IRF7, NF-kappa-B and FADD respectively.
TIR domain-containing adapter molecule 2 (TICAM2, UniProt Q86XR7). Functions as sorting adapter in LPS-TLR4 signaling to regulate the MYD88-independent pathway during the innate immune response to LPS. Physically bridges TLR4 and TICAM1 and functionally transmits LPS-TRL4 signal to TICAM1; signaling is proposed to occur in early endosomes after endocytosis of TLR4. May also be involved in IL1-triggered NF-kappa-B activation, functioning upstream of IRAK1, IRAK2, TRAF6, and IKBKB; however, reports are controversial. Involved in IL-18 signaling and is proposed to function as a sorting adaptor for MYD88 in IL-18 signaling during adaptive immune response.
Toll-like receptor 4 (TLR4, UniProt O00206). Cooperates with LY96 and CD14 to mediate the innate immune response to bacterial lipopolysaccharide (LPS). Acts via MYD88, TIRAP and TRAF6, leading to NF-kappa-B activation, cytokine secretion and the inflammatory response